MNXR173787: 9,9'-dicis-zeta-carotene:quinone oxidoreductase

Reaction: 7,9,9'-tri-cis-neurosporene (MNXM1370533) + a quinol (MNXM4100) = 9,9'-di-cis-zeta-carotene (MNXM2796) + C15602 (MNXM496895)
Not balanced or not checked.
Compounds:
- 7,9,9'-tri-cis-neurosporene (MNXM1370533; chebi:62463), C40H58, charge 0, SMILES CC(C)=CCC/C(C)=C/C=C\C(C)=C/C=C/C(C)=C/C=C/C=C(C)/C=C/C=C(/C)CC/C=C(\C)CCC=C(C)C
- a quinol (MNXM4100; metacycM:Reduced-Quinones), C6H2O2*4, charge 0, SMILES [*]C1=C([*])C(O)=C([*])C([*])=C1O
- 9,9'-di-cis-zeta-carotene (MNXM2796; chebi:48716), C40H60, charge 0, SMILES CC(C)=CCC/C(C)=C/CC/C(C)=C\C=C\C(C)=C\C=C\C=C(C)\C=C\C=C(\C)CC/C=C(\C)CCC=C(C)C
- C15602 (MNXM496895; seedM:cpd19168)
EC numbers: 1.3.5.6 (9,9'-di-cis-zeta-carotene desaturase)

The same reaction in each source database:
- ModelSEED rxn16499 (9,9'-dicis-zeta-carotene:quinone oxidoreductase; R09656): 9,9'-Di-cis-zeta-carotene + C15602 = 7,9,9'-tricis-Neurosporene + p-Hydroquinone
